MNXR165377: reaction in the MetaNetX namespace

Reaction: a beta-lactam [side 1] = a beta-lactam [side 2]
Mass and charge balanced. Transport between compartments.
Compounds:
- a beta-lactam (MNXM726580; metacycM:Beta-Lactams), C3H2NO*3, charge 0, SMILES [*]C1C(=O)N([*])C1[*]

The same reaction in each source database:
- MetaCyc TRANS-RXN-380: a beta-lactam [outside] <=> a beta-lactam [inside]
